GSTM3 (glutathione S-transferase mu 3 (brain))
Signalling relations curated in SPIKE. Organism: Homo sapiens.

- Interacts with: MPG (Y2H) [PMID 17145710, 17353931]; GRB2 (Y2H) [PMID 17145710]; PAK2 (Y2H) [PMID 17145710, 17353931]; GSTM3 (Y2H) [PMID 16189514]; GSTM3 (Y2H) [PMID 16189514]; HLA-C (Y2H) [PMID 17145710]; HLA-B (IP) [PMID 17353931]; CSH1 (Y2H) [PMID 17145710]; TFE3 (Y2H) [PMID 17145710]; TRAF6 (Y2H) [PMID 17145710, 17353931]; ATG5 (Y2H) [PMID 17145710, 17353931]